MNXR172694: L-iditol 2-dehydrogenase

Reaction: NADH + D-ido-2-Heptulose = D-glycero-L-gulo-Heptitol + NAD(+)
Not balanced or not checked.
Compounds:
- NADH (MNXM10; chebi:57945), C21H27N7O14P2, charge -2, SMILES NC(=O)C1=CN([C@@H]2O[C@H](COP(=O)([O-])OP(=O)([O-])OC[C@H]3O[C@@H](N4C=NC5=C4N=CN=C5N)[C@H](O)[C@@H]3O)[C@@H](O)[C@H]2O)C=CC1
- D-ido-2-Heptulose (MNXM1100099; sabiorkM:30834)
- D-glycero-L-gulo-Heptitol (MNXM1100100; sabiorkM:30835)
- NAD(+) (MNXM8; chebi:57540), C21H26N7O14P2, charge -1, SMILES NC(=O)C1=CC=C[N+]([C@@H]2O[C@H](COP(=O)([O-])OP(=O)([O-])OC[C@H]3O[C@@H](N4C=NC5=C4N=CN=C5N)[C@H](O)[C@@H]3O)[C@@H](O)[C@H]2O)=C1
EC numbers: 1.1.1.14 (L-iditol 2-dehydrogenase)

The same reaction in each source database:
- SABIO-RK 14887: NAD+ + D-glycero-L-gulo-Heptitol = NADH + H+ + D-ido-2-Heptulose
